A drug

Properties
  Formula: C59H84N16O12. C2H4O2
  Exact mass: 1268.6666
  Mol weight: 1269.45

Efficacy
  Antineoplastic, Gonadotropin-releasing hormone receptor agonist

Diseases
  Endometriosis
  Uterine leiomyomata
  Central precocious puberty
  Prostate cancer

Targets
  GNRHR

Pathways of the targets
  Neuroactive ligand-receptor interaction (hsa04080)
  GnRH signaling pathway (hsa04912)

Class
  Hormonal agent
  DG01494  Gonadotropin-releasing hormone receptor agonist

This drug is Leuprolide acetate (USP).
KEGG drug D00989
Also called: Leuprorelin acetate (JP18); Lupron (TN); Lutrate (TN); Eligard (TN); Fensolvi (TN)

Classification
  Anatomical Therapeutic Chemical (ATC) classification > L ANTINEOPLASTIC AND IMMUNOMODULATING AGENTS > L02 ENDOCRINE THERAPY > L02A HORMONES AND RELATED AGENTS > L02AE Gonadotropin releasing hormone analogues > L02AE02 Leuprorelin
  USP drug classification > Antineoplastics > Antineoplastics, Other > Antineoplastics, Miscellaneous > Leuprolide
  Therapeutic category of drugs in Japan > 2  Agents affecting individual organs > 24  Hormones > 249  Miscellaneous > 2499  Others
  Drug groups > Hormonal agent > DG01494  Gonadotropin-releasing hormone receptor agonist > DG00730  Leuprorelin
  Target-based classification of drugs > G Protein-coupled receptors > Rhodopsin family > Gonadotropin-releasing hormone > GNRHR
  Drugs listed in the Japanese Pharmacopoeia > Chemicals

Comment
  Therapeutic category: 2499
  ATC code: L02AE02
  Chemical structure group: DG00730
  Product (DG00730): D00989<JP/US> D12337<US>

Cross-references
  CAS: 74381-53-6
  PubChem: 7848052
  ChEBI: 63597
  LigandBox: D00989
  NIKKAJI: J294.522C
